# hsa-miR-4498

Organism: Mus musculus
Source: miRTarBase
Content: experimentally tested microRNA to target interactions; genes are those of the organism named

Weak evidence from HITS-CLIP聽, PMID 24038734 (1):
Mill2
